RPS26P57 (Homo sapiens): relations recorded in Comparative Toxicogenomics Database

RPS26P57 is affected by 17beta-hydroxy-5alpha-androstan-3-one [PMID 29581250].